Pathway figure: A possible molecular network between RASSF1A, the Hippo pathway effector YAP1, AKT, FOXO3A, FOXM1, and ERA based on the findings in this paper and on the published literature
Paper: RASSF1A Suppresses Estrogen-Dependent Breast Cancer Cell Growth through Inhibition of the Yes-Associated Protein 1 (YAP1), Inhibition of the Forkhead Box Protein M1 (FOXM1), and Activation of Forkhead Box Transcription Factor 3A (FOXO3A). Sven Roßwag, et al. Cancers (Basel). 2020 Sep;12(9):2689. PMC7566002, F9
Text mining of the figure suggests these Homo sapiens genes: CDK4, CDK6, CDK1, CDK2, PLK1, FOXM1, YAP1

Caption: Schematic model of a possible molecular network between RASSF1A, the Hippo pathway effector YAP1, AKT, FOXO3A, FOXM1, and ERα based on the findings in this paper and on the published literature. (A) In the absence of RASSF1A, the Hippo pathway effector YAP1 is active and affects the expression and activity of ERα and FOXM1, directly and indirectly. First, YAP1 causes expression of FOXM1 and the ERα leading to increased levels of both proteins. Second, YAP1 also causes increased activity of AKT1 []. AKT1 phosphorylates FOXO3A and subsequently curtail its activity. FOXO3A can counteract ERα activity []. Under the influence of E2, ERα binds to the FOXM1 promoter and induces FOXM1 expression. Vice versa, FOXM1 can bind to the ERα promoter, maintaining, or increasing ERα expression in a positive feedback loop between both proteins. This feedback loop is sustained in the presence of E2. As FOXM1 is a key regulator of cell cycle progression, deregulated FOXM1 expression leads to uncontrolled proliferation and resistance against senescence. (B) RASSF1A interferes with the network outlined in (A) by inhibiting YAP1 and AKT1 signaling, thereby increasing the activity of FOXO3A. FOXO3A can inhibit ERα and FOXM1 by two different mechanisms: (i) FOXO3A can directly bind to the ERα and thereby inhibit its activity. This causes the suppression of ERα target gene expression []. In the presence of E2, ERα binds to the FOXM1 promoter and induces FOXM1 expression []. Thus, the RASSF1A-mediated increase in FOXO3A activity can suppress FOXM1 expression through inhibition of ERα activity. (ii) FOXO3A and FOXM1 negatively regulate each other, as FOXO3A is a functional antagonist of FOXM1 [] and FOXM1 negatively regulates FOXO3A [,]. Increased levels and activity of FOXO3A in the presence of RASSF1A, therefore, lead to the replacement of FOXM1 on the FHRE of the FOXM1 promoter with activated FOXO3A, which results in sustained inhibition of FOXM1 expression []. In addition to these FOXO3A-dependent mechanisms, RASSF1A suppresses expression of Cdk1, 2, and Plk1 and increases expression of the Cdk4 and 6 inhibitor p21Cip1/Waf1. As Plk1 and Cdk1, 2, 4, and 6 phosphorylate and thereby activate FOXM1 [,,,,]. RASSF1A might also inhibit FOXM1 activity by suppressing the expression of these kinases. Taken together, these mechanisms determine that in the context of events that transform mammary epithelial cells, RASSF1A acts as an inhibitor of ERα driven breast cancer cell growth through a complex, hierarchical organized network that involves first suppression of the Hippo effector YAP1 and subsequent inhibition of AKT1, increased FOXO3A activity as well as the blockade of FOXM1 and ERα expression, thereby inducing growth arrest and senescence. Based on these findings, we conclude that loss of RASSF1A is an important initial step towards ERα+ breast cancer initiation and progression.
